purine deoxyribonucleosides salvage (MetaCyc pathway; reactions matched in BKMS-react)

- deoxyguanosine kinase (EC 2.7.1.113) [Homo sapiens DCK, DGUOK; Mus musculus Dck, Dguok; Bacillus subtilis subsp. subtilis str. 168 dgk]; deoxynucleoside kinase (EC 2.7.1.145); adenosine kinase (EC 2.7.1.20) [Homo sapiens ADK; Mus musculus Adk; Saccharomyces cerevisiae S288C ADO1; Arabidopsis thaliana ADK1, ADK2]; deoxycytidine kinase (EC 2.7.1.74) [Homo sapiens DCK, TK2; Mus musculus Dck, Tk2; Bacillus subtilis subsp. subtilis str. 168 dck]; 2'-deoxyadenosine kinase (EC 2.7.1.76) [Homo sapiens DCK, DGUOK; Mus musculus Dck, Dguok; Bacillus subtilis subsp. subtilis str. 168 dck]: ATP + deoxyguanosine = ADP + dGMP
   note: natural substrates
   ids: KEGG R01967; MetaCyc DEOXYGUANOSINE-KINASE-RXN; SABIO-RK 324; BRENDA BR47726
- adenosine kinase (EC 2.7.1.20) [Homo sapiens ADK; Mus musculus Adk; Saccharomyces cerevisiae S288C ADO1; Arabidopsis thaliana ADK1, ADK2]; thymidine kinase (EC 2.7.1.21) [Homo sapiens TK1, TK2; Mus musculus Tk1, Tk2; Escherichia coli K-12 tdk; Arabidopsis thaliana TK1A, TK1B; Bacillus subtilis subsp. subtilis str. 168 tdk]; deoxycytidine kinase (EC 2.7.1.74) [Homo sapiens DCK, TK2; Mus musculus Dck, Tk2; Bacillus subtilis subsp. subtilis str. 168 dck]; 2'-deoxyadenosine kinase (EC 2.7.1.76) [Homo sapiens DCK, DGUOK; Mus musculus Dck, Dguok; Bacillus subtilis subsp. subtilis str. 168 dck]; broad specificity nucleoside kinase (EC 2.7.1.B20); deoxyguanosine kinase (EC 2.7.1.113) [Homo sapiens DCK, DGUOK; Mus musculus Dck, Dguok; Bacillus subtilis subsp. subtilis str. 168 dgk]; deoxynucleoside kinase (EC 2.7.1.145): ATP + 2'-deoxyadenosine = ADP + dAMP
   note: natural substrates
   ids: KEGG R02089; MetaCyc DEOXYADENOSINE-KINASE-RXN; SABIO-RK 279; BRENDA BR47802
- T2-induced deoxynucleotide kinase (EC 2.7.4.12); (deoxy)nucleoside-phosphate kinase (EC 2.7.4.13); (d)CMP kinase (EC 2.7.4.25) [Escherichia coli K-12 cmk; Bacillus subtilis subsp. subtilis str. 168 cmk]; guanylate kinase (EC 2.7.4.8) [Homo sapiens GUK1; Mus musculus Guk1; Saccharomyces cerevisiae S288C GUK1; Escherichia coli K-12 gmk; Arabidopsis thaliana GK-1, GK-2, GK3; Bacillus subtilis subsp. subtilis str. 168 gmk]; dTMP kinase (EC 2.7.4.9) [Homo sapiens DTYMK; Mus musculus Dtymk; Saccharomyces cerevisiae S288C CDC8; Escherichia coli K-12 tmk; Arabidopsis thaliana ZEU1; Bacillus subtilis subsp. subtilis str. 168 tmk]; yeast UMP kinase (EC 2.7.4.B1): ATP + dGMP (or dTMP) = ADP + dGDP (or dTDP)
   note: dTMP and dTDP can be used in place of dGMP and dGDP, respectively.  dTMP and dAMP can act as acceptors; dATP can act as donor.; natural substrates
   ids: KEGG R02090; MetaCyc GMKALT-RXN; SABIO-RK 303; BRENDA BR47842
- nucleoside-diphosphate kinase (EC 2.7.4.6) [Homo sapiens CMPK2, AK1, AK4, AK5, AK7, AK8, AK9, CMPK1, NME6, NME1, NME2, NME3; Mus musculus Cmpk2, Ak1, Ak4, Ak5, Ak7, Ak8, Ak9, Cmpk1, Nme6, Nme1, Nme2, Nme3; Saccharomyces cerevisiae S288C YNK1; Escherichia coli K-12 ndk; Arabidopsis thaliana NDK1, NDPK2, NDPK3, NDK4, At1g17410; Bacillus subtilis subsp. subtilis str. 168 ndk]: ATP + dGDP = ADP + dGTP
   note: natural substrates
   ids: KEGG R01857; MetaCyc DGDPKIN-RXN; SABIO-RK 183; BRENDA BS358247
- nucleoside-triphosphate-adenylate kinase (EC 2.7.4.10) [Homo sapiens AK3; Mus musculus Ak3; Saccharomyces cerevisiae S288C ADK2]; (deoxy)adenylate kinase (EC 2.7.4.11); (deoxy)nucleoside-phosphate kinase (EC 2.7.4.13); adenylate kinase (EC 2.7.4.3) [Homo sapiens AK1, AK2, AK5, AK6, AK7, AK8; Mus musculus Ak1, Ak2, Ak5, Ak6, Ak7, Ak8; Saccharomyces cerevisiae S288C ADK1, FAP7; Escherichia coli K-12 adk; Arabidopsis thaliana ADK, At5g47840, ADK2, ADK1, At5g35170, At2g39270, AAK6, At3g01820; Bacillus subtilis subsp. subtilis str. 168 adk]; nucleoside-phosphate kinase (EC 2.7.4.4) [Homo sapiens AK1, AK4, AK9; Mus musculus Ak1, Ak4, Ak9]: ATP + dAMP = ADP + dADP
   note: natural substrates
   ids: KEGG R01547; MetaCyc DEOXYADENYLATE-KINASE-RXN; SABIO-RK 314; BRENDA BR48070
- nucleoside-diphosphate kinase (EC 2.7.4.6) [Homo sapiens CMPK2, AK1, AK4, AK5, AK7, AK8, AK9, CMPK1, NME6, NME1, NME2, NME3; Mus musculus Cmpk2, Ak1, Ak4, Ak5, Ak7, Ak8, Ak9, Cmpk1, Nme6, Nme1, Nme2, Nme3; Saccharomyces cerevisiae S288C YNK1; Escherichia coli K-12 ndk; Arabidopsis thaliana NDK1, NDPK2, NDPK3, NDK4, At1g17410; Bacillus subtilis subsp. subtilis str. 168 ndk]: ATP + dADP = ADP + dATP
   note: natural substrates
   ids: KEGG R01137; MetaCyc DADPKIN-RXN; BRENDA BS358239
Gene names in square brackets are Swiss-Prot proteins with that EC number.